Kinetic measurements of one enzymatic reaction
Burkholderia xenovorans LB400: biphenyl-2,3-diol 1,2-dioxygenase (EC 1.13.11.39), bphC (P47228). Source: Purification and crystallization of 2,3-dihydroxybiphenyl 1,2-dioxygenase (PMID 8428946).
  forward direction; rate law Substrate inhibition; pH 8, 25 °C; Ki(Biphenyl-2,3-diol) 0.0003 ± 2e-05 M, Km(Biphenyl-2,3-diol) 7e-06 ± 2e-06 M
Mycobacterium tuberculosis: 3,4-dihydroxy-9,10-secoandrosta-1,3,5(10)-triene-9,17-dione 4,5-dioxygenase (EC 1.13.11.25).
  forward direction; recombinant; pH 8, 24.9 °C; Vmax/Km(Biphenyl-2,3-diol) 18 ± 3 s^-1, Km(Biphenyl-2,3-diol) 8.5e-06 ± 8e-07 M, Vmax 2.5e-06 ± 4e-07 M s^-1

Reaction: O2 + Biphenyl-2,3-diol <-> 2-Hydroxy-6-oxo-6-phenylhexa-2,4-dienoate (SABIO-RK)